Pyrroline-5-carboxylate reductase 2 (gene PYCR2, UniProt Q96C36, HMDBP00305, locus 1q42.12); also called P5C reductase 2, P5CR 2

Organism: Homo sapiens
EC: 1.5.1.2
General function: Involved in oxidoreductase activity
Specific function: Housekeeping enzyme that catalyzes the last step in proline biosynthesis. In some cell types, such as erythrocytes, its primary function may be the generation of NADP(+). Can utilize both NAD and NADP. Has higher affinity for NADP, but higher catalytic efficiency with NADH.
Domains: F420_oxidored (PF03807)

Reactions:
reaction R01248 (experimental data)
reaction R01251 (experimental data)
reaction R03291 (experimental data)
reaction R03293 (experimental data)

Pathways:
Arginine and proline metabolism (map00330); Arginine and proline metabolism (map00330); Arginine: Glycine Amidinotransferase Deficiency (AGAT Deficiency) (SMP00362); Creatine deficiency, guanidinoacetate methyltransferase deficiency (SMP00504); Guanidinoacetate Methyltransferase Deficiency (GAMT Deficiency) (SMP00188); Hyperornithinemia with gyrate atrophy (HOGA) (SMP00505); Hyperornithinemia-hyperammonemia-homocitrullinuria [HHH-syndrome] (SMP00506); Hyperprolinemia Type I (SMP00361); Hyperprolinemia Type II (SMP00360); L-arginine:glycine amidinotransferase deficiency (SMP00507); L-proline biosynthesis; Ornithine Aminotransferase Deficiency (OAT Deficiency) (SMP00363); Prolidase Deficiency (PD) (SMP00207); Prolinemia Type II (SMP00208)

Associated metabolites:
NAD; L-Proline (PMID 17139284, 17016423, 11479381); 1-Pyrroline-5-carboxylic acid; Pyrroline hydroxycarboxylic acid; NADP; NADPH; 4-Hydroxyproline; NADH; Hydrogen Ion

Gene Ontology:
Biological process: L-proline biosynthetic process
Cellular component: cytoplasm
Function: pyrroline-5-carboxylate reductase activity; oxidoreductase activity, acting on the ch-nh group of donors, nad or nadp as acceptor; oxidoreductase activity; catalytic activity; oxidoreductase activity, acting on the ch-nh group of donors; binding
Molecular function: pyrroline-5-carboxylate reductase activity; nucleotide binding
Process: oxidation reduction; cellular metabolic process; cellular amino acid and derivative metabolic process; metabolic process; cellular amino acid metabolic process; glutamine family amino acid metabolic process; proline metabolic process; proline biosynthetic process

References:
PMID 14702039, PMID 15489334, PMID 16710414, PMID 18669648, PMID 19413330